# Kv4.3-Dpp6 channel complex

Organism: Rattus norvegicus
Source: CORUM
Purification: anti tag coimmunoprecipitation
Reference: PMID 15911355

DPPX (Dpp6) and DPPY preferentially form complexes with channel proteins in Kv4 family.

Subunits (2):
- Kcnd3 (potassium voltage-gated channel subfamily D member 3): Potassium voltage-gated channel subfamily D member 3
- Dpp6 (dipeptidyl peptidase like 6): Dipeptidyl aminopeptidase-like protein 6

Functions: protein targeting; protein transport; cation transport; ion channel activity; action potential; neuronal action potential propagation; neuronal action potential; plasma membrane
